Pathway figure: Proposed model through which chronic stress and glucocorticoids (GCs) may contribute to Alzheimer disease (AD) pathology
Paper: Chronic Stress and Glucocorticoids: From Neuronal Plasticity to Neurodegeneration. Sheela Vyas, et al. Neural Plast. 2016;2016:6391686. PMC4806285, F2

Caption: Proposed model through which chronic stress and glucocorticoids (GCs) may contribute to Alzheimer disease (AD) pathology. The model illustrates how chronic stress and high GC levels can trigger AD pathology; the figure is based on experimental evidence obtained in cellular and animal models of AD. Extended exposure to stress/high GC levels activates the amyloidogenic pathway of amyloid precursor protein (APP). This so-called misprocessing of APP involves the sequential cleavage of APP by β- and γ-secretases, resulting in the generation of toxic amyloid β (Aβ). Subsequently, the cytoskeletal protein Tau, which is mainly localized in axons (red in the representation of a healthy neuron), becomes aberrantly hyperphosphorylated, catalyzed by glycogen synthase kinase (GSK3β) and/or cyclin-dependent kinase 5 (CDK5). Hyperphosphorylated Tau is trafficked to, and accumulates in, the somatodendritic compartment, where it oligomerizes and forms insoluble aggregates (red in the diseased neuron). In addition, the abnormal conformation adopted by Tau and caspase 3-mediated truncation of Tau is accompanied by dysregulation of the molecular chaperones Hsp90 and Hsp70, which normally serve to promote Tau degradation (left panel). This cascade of events causes neuronal atrophy and loss, followed by cognitive impairments.
